Curated chemical-gene interactions, Comparative Toxicogenomics Database
Organism: organism not stated

The compound results in decreased activity of protein:
- NTRK2 (PMID 22381256)

Interactions in context:
- the compound inhibits the reaction [[Hydrogen Peroxide co-treated with BDNF protein] results in increased expression of CHAT protein] (PMID 22381256)
- the compound inhibits the reaction [[Hydrogen Peroxide co-treated with BDNF protein] results in increased expression of SLC5A7 protein] (PMID 22381256)
- the compound inhibits the reaction [echinacoside inhibits the reaction [Rotenone results in increased cleavage of CASP3 protein]] (PMID 23189969)
- the compound inhibits the reaction [echinacoside inhibits the reaction [Rotenone results in decreased phosphorylation of MAPK1 protein]] (PMID 23189969)
- the compound inhibits the reaction [echinacoside inhibits the reaction [Rotenone results in decreased phosphorylation of MAPK3 protein]] (PMID 23189969)
- the compound binds to and results in decreased activity of NTRK2 protein (PMID 24394491)

Effects on cell and tissue processes:
- the compound inhibits the reaction [echinacoside inhibits the reaction [Rotenone results in increased release of cytochrome c from mitochondria]], in Neurons (PMID 23189969)

Compound: staurosporine aglycone (MeSH C049985)
